AT1G05370, Sec14p-like phosphatidylinositol transfer family protein (Arabidopsis thaliana)

Lipid-related gene in the LIPID MAPS Proteome Database (LMP011259). Gene ID 837038. UniProt F4I8Q8.

Synonyms: YUP8H12.1
Similarity: Contains CRAL-TRIO domain.
Similarity: Contains CRAL-TRIO domain. {ECO:0000256 SAAS:SAAS00058760}.
Domains: CRAL-TRIO domain; CRAL/TRIO, N-terminal domain